determination of left/right symmetry enabled by flna, kif7, kmt2d (D. rerio)
GO-CAM causal activity model. Organism: Danio rerio.

Activities:
1. activity of flna [PMID 32738303]
   is causally upstream of or within determination of heart left/right asymmetry [PMID 32738303]

2. activity of kif7 [PMID 32738303]
   is causally upstream of or within determination of left/right symmetry [PMID 32738303]

3. activity of kmt2d [PMID 32738303]
   is causally upstream of or within determination of heart left/right asymmetry [PMID 32738303]

Gene products: flna, kif7, kmt2d